iCstr1054FB23 (BioModels MODEL2304270001): Alanine, aspartate and glutamate metabolism
Organism: Corynebacterium striatum
19 reactions and 25 genes.

- 1-Pyrroline-5-carboxylate + 2 H2O + NAD+ => L-Glutamate + H+ + NADH in the default. 1-pyrroline-5-carboxylate dehydrogenase (EC 1.2.1.88, 1.5.1.12), encoded by I6I11_07395.
- 2-Oxoglutarate + L-Alanine <=> L-Glutamate + Pyruvate in the default. L-alanine transaminase (EC 2.6.1.2), encoded by I6I11_07460 or I6I11_00975.
- 2-Oxoglutarate + L-Aspartate <=> L-Glutamate + Oxaloacetate in the default. Aspartate transaminase (EC 2.6.1.1), encoded by I6I11_07460 or I6I11_12780.
- ATP + L-Glutamate + Ammonium => ADP + L-Glutamine + H+ + Phosphate in the default. Glutamine synthetase (EC 6.3.1.2), encoded by I6I11_04960 or I6I11_05035.
- L-Aspartate + ATP + L-Glutamine + H2O => AMP + L-Asparagine + L-Glutamate + H+ + Diphosphate in the default. Asparagine synthase (glutamine-hydrolysing) (EC 6.3.5.4), encoded by I6I11_04835.
- L-Asparagine + H2O => L-Aspartate + Ammonium in the default. L-asparaginase (EC 3.5.1.1, 3.5.1.38, 3.5.5.4), encoded by I6I11_04600.
- L-Aspartate + GTP + IMP => N6-(1,2-Dicarboxyethyl)-AMP + GDP + 2 H+ + Phosphate in the default. Adenylosuccinate synthase (EC 6.3.4.4), encoded by I6I11_07250.
- N6-(1,2-Dicarboxyethyl)-AMP <=> AMP + Fumarate in the default. Adenylsuccinate lyase (EC 4.3.2.2), encoded by I6I11_06750.
- N(omega)-(L-Arginino)succinate <=> L-Arginine + Fumarate in the default. Argininosuccinate lyase (EC 4.3.2.1), encoded by I6I11_02820.
- L-Aspartate + ATP + L-Citrulline => AMP + N(omega)-(L-Arginino)succinate + H+ + Diphosphate in the default. Argininosuccinate synthase (EC 6.3.4.5), encoded by I6I11_02825.
- L-Aspartate + Carbamoyl phosphate => N-Carbamoyl-L-aspartate + H+ + Phosphate in the default. Aspartate carbamoyltransferase (EC 2.1.3.2), encoded by I6I11_02070.
- L-Aspartate => Fumarate + Ammonium in the default. L-aspartase (EC 4.3.1.1), encoded by I6I11_02450.
- L-Glutamate + H2O + NADP+ <=> 2-Oxoglutarate + H+ + NADPH + Ammonium in the default. Glutamate dehydrogenase (NADP) (EC 1.4.1.13, 1.4.1.3, 1.4.1.4), encoded by I6I11_04385.
- 4-Aminobutanoate + 2-Oxoglutarate => L-Glutamate + Succinic semialdehyde in the default. 4-aminobutyrate transaminase (EC 2.6.1.19), encoded by I6I11_12845.
- H2O + NAD+ + Succinic semialdehyde => 2 H+ + NADH + Succinate in the default. Succinate-semialdehyde dehydrogenase (NAD) (EC 1.2.1.16, 1.2.1.24), encoded by I6I11_08940 or I6I11_12850 or I6I11_12860 or I6I11_00815.
- H2O + NADP+ + Succinic semialdehyde => 2 H+ + NADPH + Succinate in the default. Succinate-semialdehyde dehydrogenase (NADP) (EC 1.2.1.16, 1.2.1.79), encoded by I6I11_08940 or I6I11_09890 or I6I11_12850 or I6I11_12860 or I6I11_00815.
- 2 ATP + L-Glutamine + H2O + Bicarbonate => 2 ADP + Carbamoyl phosphate + L-Glutamate + 2 H+ + Phosphate in the default. Carbamoyl-phosphate synthase (glutamine-hydrolysing) (EC 6.3.5.5), encoded by I6I11_02080 and I6I11_02085.
- L-Glutamine + H2O => L-Glutamate + Ammonium in the default. Glutaminase (EC 1.4.1.13, 1.4.7.1, 3.5.1.2, 3.5.1.38, 4.3.3.6, 6.3.4.2, 6.3.5.2, 6.3.5.4, 6.3.5.5), encoded by I6I11_06185.
- L-Glutamine + H2O + 5-Phospho-alpha-D-ribose 1-diphosphate => L-Glutamate + Diphosphate + 5-Phospho-beta-D-ribosylamine in the default. Glutamine phosphoribosyldiphosphate amidotransferase (EC 2.4.2.14), encoded by I6I11_06685.

Genes: I6I11_12845, I6I11_06750, I6I11_07250, I6I11_07460, I6I11_00975, I6I11_02820, I6I11_02825, I6I11_04600, I6I11_04835, I6I11_02070, I6I11_02450, I6I11_12780, I6I11_02080, I6I11_02085, I6I11_04960, I6I11_05035, I6I11_04385, I6I11_06185, I6I11_06685, I6I11_07395, I6I11_08940, I6I11_12850, I6I11_12860, I6I11_00815, I6I11_09890